A drug

[Properties]
  Formula: C221H342N46O68
  Exact mass: 4728.4718
  Mol weight: 4731.34
  Type: Peptide Modified peptide
  Sequence: YXQGTFTSDY SILLDKKAQX AFIEYLLEGG PSSGAPPPS

[Efficacy]
  Antidiabetic, Antiobesity

[Targets]
  GCGR
  GIPR
  GLP1R

[Pathways of the targets]
  Neuroactive ligand-receptor interaction (hsa04080)
  Insulin secretion (hsa04911)
  Glucagon signaling pathway (hsa04922)

The drug described above: Retatrutide (USAN)
KEGG drug D12430

[Classification]
  Target-based classification of drugs > G Protein-coupled receptors > Secretin receptor family > Glucagon > GLP1R
  Target-based classification of drugs > G Protein-coupled receptors > Secretin receptor family > Glucagon > GCGR
  Target-based classification of drugs > G Protein-coupled receptors > Secretin receptor family > Gastric inhibitory polypeptide > GIPR

[Comment]
  Glycemic control and obesity

[Cross-references]
  CAS: 2381089-83-2
  PubChem: 497620843
